RHEA:80675: 4-methylcatechol + O2 = (2Z,4Z)-3-methylmuconate + 2 H(+)

Left side:
- 4-methylcatechol: CHEBI:17254; formula C7H8O2, charge 0; SMILES Cc1ccc(O)c(O)c1
- O2 [dioxygen]: CHEBI:15379; formula O2, charge 0; SMILES O=O
Right side:
- (2Z,4Z)-3-methylmuconate [3-methyl-cis,cis-muconate]: CHEBI:231634; formula C7H6O4, charge -2; SMILES CC(/C=C\C(=O)[O-])=C/C(=O)[O-]
- 2 x H(+) [hydron]: CHEBI:15378; formula H, charge 1; SMILES [H+]
Reaction SMILES (left to right): CC1=CC(O)=C(O)C=C1.O=O>>CC(/C=C\C(=O)[O-])=C/C(=O)[O-].[H+].[H+]
Status: approved, chemically balanced.
Cross-references: MetaCyc RXN-10080; KEGG R05299

Literature: PMID:17172348
